A KEGG ortholog group

Functional classification
  KEGG Orthology (KO) > Brite Hierarchies > Protein families: genetic information processing > Transcription factors
  Transcription factors > Prokaryotic type > Helix-turn-helix > Other families

This ortholog is SgrR family transcriptional regulator.
KEGG ortholog K11925
Symbol: sgrR

Genes in model organisms
  Escherichia coli K-12 MG1655: sgrR

Cross-references
  COG: COG4533

References
  Vanderpool CK and Gottesman S. The novel transcription factor SgrR coordinates the response to glucose-phosphate stress. J Bacteriol 189:2238-48 (2007) PMID:17209026
